methacrylaldehyde (part 9 of 27)
Homo sapiens, Comparative Toxicogenomics Database, MeSH C039175

- [Acrolein co-treated with methacrylaldehyde co-treated with alpha-pinene co-treated with Ozone] results in increased expression of FILIP1L mRNA (PMID 32699268)
- [Air Pollutants results in increased abundance of [Acrolein co-treated with methacrylaldehyde co-treated with alpha-pinene co-treated with Ozone]] which results in increased expression of FILIP1L mRNA (PMID 32699268)
- [Acrolein co-treated with methacrylaldehyde co-treated with alpha-pinene co-treated with Ozone] results in increased expression of FIRRM mRNA (PMID 32699268)
- [Air Pollutants results in increased abundance of [Acrolein co-treated with methacrylaldehyde co-treated with alpha-pinene co-treated with Ozone]] which results in increased expression of FIRRM mRNA (PMID 32699268)
- [Acrolein co-treated with methacrylaldehyde co-treated with alpha-pinene co-treated with Ozone] results in increased oxidation of FKRP mRNA (PMID 32699268)
- [Air Pollutants results in increased abundance of [Acrolein co-treated with methacrylaldehyde co-treated with alpha-pinene co-treated with Ozone]] which results in increased oxidation of FKRP mRNA (PMID 32699268)
- [Acrolein co-treated with methacrylaldehyde co-treated with alpha-pinene co-treated with Ozone] results in decreased expression of and results in increased oxidation of FKTN mRNA (PMID 32699268)
- [Air Pollutants results in increased abundance of [Acrolein co-treated with methacrylaldehyde co-treated with alpha-pinene co-treated with Ozone]] which results in decreased expression of and results in increased oxidation of FKTN mRNA (PMID 32699268)
- [Acrolein co-treated with methacrylaldehyde co-treated with alpha-pinene co-treated with Ozone] results in increased oxidation of FLAD1 mRNA (PMID 32699268)
- [Air Pollutants results in increased abundance of [Acrolein co-treated with methacrylaldehyde co-treated with alpha-pinene co-treated with Ozone]] which results in increased oxidation of FLAD1 mRNA (PMID 32699268)
- [Acrolein co-treated with methacrylaldehyde co-treated with alpha-pinene co-treated with Ozone] results in increased oxidation of FLII mRNA (PMID 32699268)
- [Air Pollutants results in increased abundance of [Acrolein co-treated with methacrylaldehyde co-treated with alpha-pinene co-treated with Ozone]] which results in increased oxidation of FLII mRNA (PMID 32699268)
- [Acrolein co-treated with methacrylaldehyde co-treated with Ozone] results in increased expression of FLNA mRNA (PMID 32845096)
- [Acrolein co-treated with methacrylaldehyde co-treated with alpha-pinene co-treated with Ozone] results in increased expression of and results in increased oxidation of FLOT2 mRNA (PMID 32699268)
- [Air Pollutants results in increased abundance of [Acrolein co-treated with methacrylaldehyde co-treated with alpha-pinene co-treated with Ozone]] which results in increased expression of and results in increased oxidation of FLOT2 mRNA (PMID 32699268)
- [Acrolein co-treated with methacrylaldehyde co-treated with alpha-pinene co-treated with Ozone] results in decreased expression of FLRT3 mRNA (PMID 32699268)
- [Air Pollutants results in increased abundance of [Acrolein co-treated with methacrylaldehyde co-treated with alpha-pinene co-treated with Ozone]] which results in decreased expression of FLRT3 mRNA (PMID 32699268)
- [Acrolein co-treated with methacrylaldehyde co-treated with alpha-pinene co-treated with Ozone] results in decreased expression of FN1 mRNA (PMID 32699268)
- [Acrolein co-treated with methacrylaldehyde co-treated with Ozone] results in increased expression of FN1 mRNA (PMID 32845096)
- [Air Pollutants results in increased abundance of [Acrolein co-treated with methacrylaldehyde co-treated with alpha-pinene co-treated with Ozone]] which results in decreased expression of FN1 mRNA (PMID 32699268)
- [Acrolein co-treated with methacrylaldehyde co-treated with alpha-pinene co-treated with Ozone] results in increased oxidation of FN3KRP mRNA (PMID 32699268)
- [Air Pollutants results in increased abundance of [Acrolein co-treated with methacrylaldehyde co-treated with alpha-pinene co-treated with Ozone]] which results in increased oxidation of FN3KRP mRNA (PMID 32699268)
- [Acrolein co-treated with methacrylaldehyde co-treated with alpha-pinene co-treated with Ozone] results in increased oxidation of FNBP1L mRNA (PMID 32699268)
- [Air Pollutants results in increased abundance of [Acrolein co-treated with methacrylaldehyde co-treated with alpha-pinene co-treated with Ozone]] which results in increased oxidation of FNBP1L mRNA (PMID 32699268)
- [Acrolein co-treated with methacrylaldehyde co-treated with alpha-pinene co-treated with Ozone] results in increased oxidation of FNIP1 mRNA (PMID 32699268)
- [Air Pollutants results in increased abundance of [Acrolein co-treated with methacrylaldehyde co-treated with alpha-pinene co-treated with Ozone]] which results in increased oxidation of FNIP1 mRNA (PMID 32699268)
- [Acrolein co-treated with methacrylaldehyde co-treated with alpha-pinene co-treated with Ozone] results in increased oxidation of FNTA mRNA (PMID 32699268)
- [Air Pollutants results in increased abundance of [Acrolein co-treated with methacrylaldehyde co-treated with alpha-pinene co-treated with Ozone]] which results in increased oxidation of FNTA mRNA (PMID 32699268)
- [Acrolein co-treated with methacrylaldehyde co-treated with alpha-pinene co-treated with Ozone] results in decreased expression of and results in increased oxidation of FOCAD mRNA (PMID 32699268)
- [Air Pollutants results in increased abundance of [Acrolein co-treated with methacrylaldehyde co-treated with alpha-pinene co-treated with Ozone]] which results in decreased expression of and results in increased oxidation of FOCAD mRNA (PMID 32699268)
- [Acrolein co-treated with methacrylaldehyde co-treated with alpha-pinene co-treated with Ozone] affects the expression of FOS mRNA (PMID 32699268)
- [Acrolein co-treated with methacrylaldehyde co-treated with Ozone] results in increased expression of FOS mRNA (PMID 32845096)
- [Air Pollutants results in increased abundance of [Acrolein co-treated with methacrylaldehyde co-treated with alpha-pinene co-treated with Ozone]] which affects the expression of FOS mRNA (PMID 32699268)
- [Acrolein co-treated with methacrylaldehyde co-treated with alpha-pinene co-treated with Ozone] results in decreased expression of FOXK1 mRNA (PMID 32699268)
- [Air Pollutants results in increased abundance of [Acrolein co-treated with methacrylaldehyde co-treated with alpha-pinene co-treated with Ozone]] which results in decreased expression of FOXK1 mRNA (PMID 32699268)
- [Acrolein co-treated with methacrylaldehyde co-treated with alpha-pinene co-treated with Ozone] results in decreased expression of FOXP1 mRNA (PMID 32699268)
- [Air Pollutants results in increased abundance of [Acrolein co-treated with methacrylaldehyde co-treated with alpha-pinene co-treated with Ozone]] which results in decreased expression of FOXP1 mRNA (PMID 32699268)
- [Acrolein co-treated with methacrylaldehyde co-treated with alpha-pinene co-treated with Ozone] results in increased oxidation of FPGS mRNA (PMID 32699268)
- [Air Pollutants results in increased abundance of [Acrolein co-treated with methacrylaldehyde co-treated with alpha-pinene co-treated with Ozone]] which results in increased oxidation of FPGS mRNA (PMID 32699268)
- [Acrolein co-treated with methacrylaldehyde co-treated with alpha-pinene co-treated with Ozone] results in increased oxidation of FRMD6 mRNA (PMID 32699268)
- [Acrolein co-treated with methacrylaldehyde co-treated with Ozone] results in increased oxidation of FRMD6 mRNA (PMID 32845096)
- [Air Pollutants results in increased abundance of [Acrolein co-treated with methacrylaldehyde co-treated with alpha-pinene co-treated with Ozone]] which results in increased oxidation of FRMD6 mRNA (PMID 32699268)
- [Acrolein co-treated with methacrylaldehyde co-treated with alpha-pinene co-treated with Ozone] results in increased oxidation of FSBP mRNA (PMID 32699268)
- [Air Pollutants results in increased abundance of [Acrolein co-treated with methacrylaldehyde co-treated with alpha-pinene co-treated with Ozone]] which results in increased oxidation of FSBP mRNA (PMID 32699268)
- [Acrolein co-treated with methacrylaldehyde co-treated with alpha-pinene co-treated with Ozone] results in decreased expression of FSD1L mRNA (PMID 32699268)
- [Air Pollutants results in increased abundance of [Acrolein co-treated with methacrylaldehyde co-treated with alpha-pinene co-treated with Ozone]] which results in decreased expression of FSD1L mRNA (PMID 32699268)
- [Acrolein co-treated with methacrylaldehyde co-treated with alpha-pinene co-treated with Ozone] results in decreased expression of and results in increased oxidation of FTH1 mRNA (PMID 32699268)
- [Air Pollutants results in increased abundance of [Acrolein co-treated with methacrylaldehyde co-treated with alpha-pinene co-treated with Ozone]] which results in decreased expression of and results in increased oxidation of FTH1 mRNA (PMID 32699268)
- [Acrolein co-treated with methacrylaldehyde co-treated with alpha-pinene co-treated with Ozone] results in increased oxidation of FTO mRNA (PMID 32699268)
- [Air Pollutants results in increased abundance of [Acrolein co-treated with methacrylaldehyde co-treated with alpha-pinene co-treated with Ozone]] which results in increased oxidation of FTO mRNA (PMID 32699268)
- [Acrolein co-treated with methacrylaldehyde co-treated with alpha-pinene co-treated with Ozone] results in decreased expression of FUS mRNA (PMID 32699268)
- [Air Pollutants results in increased abundance of [Acrolein co-treated with methacrylaldehyde co-treated with alpha-pinene co-treated with Ozone]] which results in decreased expression of FUS mRNA (PMID 32699268)
- [Acrolein co-treated with methacrylaldehyde co-treated with alpha-pinene co-treated with Ozone] results in decreased expression of FYCO1 mRNA (PMID 32699268)
- [Air Pollutants results in increased abundance of [Acrolein co-treated with methacrylaldehyde co-treated with alpha-pinene co-treated with Ozone]] which results in decreased expression of FYCO1 mRNA (PMID 32699268)
- [Acrolein co-treated with methacrylaldehyde co-treated with alpha-pinene co-treated with Ozone] results in increased oxidation of FZD3 mRNA (PMID 32699268)
- [Air Pollutants results in increased abundance of [Acrolein co-treated with methacrylaldehyde co-treated with alpha-pinene co-treated with Ozone]] which results in increased oxidation of FZD3 mRNA (PMID 32699268)
- [Acrolein co-treated with methacrylaldehyde co-treated with alpha-pinene co-treated with Ozone] results in increased oxidation of FZR1 mRNA (PMID 32699268)
- [Air Pollutants results in increased abundance of [Acrolein co-treated with methacrylaldehyde co-treated with alpha-pinene co-treated with Ozone]] which results in increased oxidation of FZR1 mRNA (PMID 32699268)
- [Acrolein co-treated with methacrylaldehyde co-treated with alpha-pinene co-treated with Ozone] results in decreased expression of G3BP1 mRNA (PMID 32699268)
- [Air Pollutants results in increased abundance of [Acrolein co-treated with methacrylaldehyde co-treated with alpha-pinene co-treated with Ozone]] which results in decreased expression of G3BP1 mRNA (PMID 32699268)
- [Acrolein co-treated with methacrylaldehyde co-treated with alpha-pinene co-treated with Ozone] results in increased expression of GAA mRNA (PMID 32699268)
- [Acrolein co-treated with methacrylaldehyde co-treated with Ozone] results in increased expression of GAA mRNA (PMID 32845096)
- [Air Pollutants results in increased abundance of [Acrolein co-treated with methacrylaldehyde co-treated with alpha-pinene co-treated with Ozone]] which results in increased expression of GAA mRNA (PMID 32699268)
- [Acrolein co-treated with methacrylaldehyde co-treated with alpha-pinene co-treated with Ozone] results in increased expression of GABBR1 mRNA (PMID 32699268)
- [Acrolein co-treated with methacrylaldehyde co-treated with Ozone] results in increased expression of GABBR1 mRNA (PMID 32845096)
- [Air Pollutants results in increased abundance of [Acrolein co-treated with methacrylaldehyde co-treated with alpha-pinene co-treated with Ozone]] which results in increased expression of GABBR1 mRNA (PMID 32699268)
- [Acrolein co-treated with methacrylaldehyde co-treated with alpha-pinene co-treated with Ozone] results in increased oxidation of GABPA mRNA (PMID 32699268)
- [Air Pollutants results in increased abundance of [Acrolein co-treated with methacrylaldehyde co-treated with alpha-pinene co-treated with Ozone]] which results in increased oxidation of GABPA mRNA (PMID 32699268)
- [Acrolein co-treated with methacrylaldehyde co-treated with Ozone] results in decreased expression of GABPB1 mRNA (PMID 32845096)
- [Acrolein co-treated with methacrylaldehyde co-treated with Ozone] results in increased oxidation of GALNT10 mRNA (PMID 32845096)
- [Acrolein co-treated with methacrylaldehyde co-treated with alpha-pinene co-treated with Ozone] results in increased expression of GALNT2 mRNA (PMID 32699268)
- [Air Pollutants results in increased abundance of [Acrolein co-treated with methacrylaldehyde co-treated with alpha-pinene co-treated with Ozone]] which results in increased expression of GALNT2 mRNA (PMID 32699268)
- [Acrolein co-treated with methacrylaldehyde co-treated with alpha-pinene co-treated with Ozone] results in increased oxidation of GANAB mRNA (PMID 32699268)
- [Acrolein co-treated with methacrylaldehyde co-treated with Ozone] results in increased oxidation of GANAB mRNA (PMID 32845096)
- [Air Pollutants results in increased abundance of [Acrolein co-treated with methacrylaldehyde co-treated with alpha-pinene co-treated with Ozone]] which results in increased oxidation of GANAB mRNA (PMID 32699268)
- [Acrolein co-treated with methacrylaldehyde co-treated with alpha-pinene co-treated with Ozone] results in increased oxidation of GAPVD1 mRNA (PMID 32699268)
- [Air Pollutants results in increased abundance of [Acrolein co-treated with methacrylaldehyde co-treated with alpha-pinene co-treated with Ozone]] which results in increased oxidation of GAPVD1 mRNA (PMID 32699268)
- [Acrolein co-treated with methacrylaldehyde co-treated with alpha-pinene co-treated with Ozone] results in increased oxidation of GARNL3 mRNA (PMID 32699268)
- [Air Pollutants results in increased abundance of [Acrolein co-treated with methacrylaldehyde co-treated with alpha-pinene co-treated with Ozone]] which results in increased oxidation of GARNL3 mRNA (PMID 32699268)
- [Acrolein co-treated with methacrylaldehyde co-treated with alpha-pinene co-treated with Ozone] results in increased expression of GAS6 mRNA (PMID 32699268)
- [Acrolein co-treated with methacrylaldehyde co-treated with Ozone] results in increased expression of GAS6 mRNA (PMID 32845096)
- [Air Pollutants results in increased abundance of [Acrolein co-treated with methacrylaldehyde co-treated with alpha-pinene co-treated with Ozone]] which results in increased expression of GAS6 mRNA (PMID 32699268)
- [Acrolein co-treated with methacrylaldehyde co-treated with alpha-pinene co-treated with Ozone] results in increased oxidation of GATB mRNA (PMID 32699268)
- [Air Pollutants results in increased abundance of [Acrolein co-treated with methacrylaldehyde co-treated with alpha-pinene co-treated with Ozone]] which results in increased oxidation of GATB mRNA (PMID 32699268)
- [Acrolein co-treated with methacrylaldehyde co-treated with alpha-pinene co-treated with Ozone] results in increased oxidation of GATD3 mRNA (PMID 32699268)
- [Air Pollutants results in increased abundance of [Acrolein co-treated with methacrylaldehyde co-treated with alpha-pinene co-treated with Ozone]] which results in increased oxidation of GATD3 mRNA (PMID 32699268)
- [Acrolein co-treated with methacrylaldehyde co-treated with alpha-pinene co-treated with Ozone] results in decreased expression of GBA2 mRNA (PMID 32699268)
- [Air Pollutants results in increased abundance of [Acrolein co-treated with methacrylaldehyde co-treated with alpha-pinene co-treated with Ozone]] which results in decreased expression of GBA2 mRNA (PMID 32699268)
- [Acrolein co-treated with methacrylaldehyde co-treated with alpha-pinene co-treated with Ozone] results in increased oxidation of GBE1 mRNA (PMID 32699268)
- [Air Pollutants results in increased abundance of [Acrolein co-treated with methacrylaldehyde co-treated with alpha-pinene co-treated with Ozone]] which results in increased oxidation of GBE1 mRNA (PMID 32699268)
- [Acrolein co-treated with methacrylaldehyde co-treated with alpha-pinene co-treated with Ozone] results in increased expression of GCC2 mRNA (PMID 32699268)
- [Air Pollutants results in increased abundance of [Acrolein co-treated with methacrylaldehyde co-treated with alpha-pinene co-treated with Ozone]] which results in increased expression of GCC2 mRNA (PMID 32699268)
- [Acrolein co-treated with methacrylaldehyde co-treated with alpha-pinene co-treated with Ozone] affects the expression of GCH1 mRNA (PMID 32699268)
- [Air Pollutants results in increased abundance of [Acrolein co-treated with methacrylaldehyde co-treated with alpha-pinene co-treated with Ozone]] which affects the expression of GCH1 mRNA (PMID 32699268)
- [Acrolein co-treated with methacrylaldehyde co-treated with alpha-pinene co-treated with Ozone] results in increased oxidation of GCHFR mRNA (PMID 32699268)
- [Air Pollutants results in increased abundance of [Acrolein co-treated with methacrylaldehyde co-treated with alpha-pinene co-treated with Ozone]] which results in increased oxidation of GCHFR mRNA (PMID 32699268)
- [Acrolein co-treated with methacrylaldehyde co-treated with alpha-pinene co-treated with Ozone] results in increased oxidation of GDE1 mRNA (PMID 32699268)
- [Air Pollutants results in increased abundance of [Acrolein co-treated with methacrylaldehyde co-treated with alpha-pinene co-treated with Ozone]] which results in increased oxidation of GDE1 mRNA (PMID 32699268)
- [Acrolein co-treated with methacrylaldehyde co-treated with alpha-pinene co-treated with Ozone] results in increased oxidation of GDF6 mRNA (PMID 32699268)
- [Air Pollutants results in increased abundance of [Acrolein co-treated with methacrylaldehyde co-treated with alpha-pinene co-treated with Ozone]] which results in increased oxidation of GDF6 mRNA (PMID 32699268)
- [Acrolein co-treated with methacrylaldehyde co-treated with alpha-pinene co-treated with Ozone] results in increased oxidation of GDI2 mRNA (PMID 32699268)
- [Air Pollutants results in increased abundance of [Acrolein co-treated with methacrylaldehyde co-treated with alpha-pinene co-treated with Ozone]] which results in increased oxidation of GDI2 mRNA (PMID 32699268)
- [Acrolein co-treated with methacrylaldehyde co-treated with alpha-pinene co-treated with Ozone] results in increased oxidation of GET3 mRNA (PMID 32699268)
- [Air Pollutants results in increased abundance of [Acrolein co-treated with methacrylaldehyde co-treated with alpha-pinene co-treated with Ozone]] which results in increased oxidation of GET3 mRNA (PMID 32699268)
- [Acrolein co-treated with methacrylaldehyde co-treated with alpha-pinene co-treated with Ozone] results in decreased expression of GFM1 mRNA (PMID 32699268)
- [Air Pollutants results in increased abundance of [Acrolein co-treated with methacrylaldehyde co-treated with alpha-pinene co-treated with Ozone]] which results in decreased expression of GFM1 mRNA (PMID 32699268)
- [Acrolein co-treated with methacrylaldehyde co-treated with alpha-pinene co-treated with Ozone] results in increased oxidation of GFUS mRNA (PMID 32699268)
- [Air Pollutants results in increased abundance of [Acrolein co-treated with methacrylaldehyde co-treated with alpha-pinene co-treated with Ozone]] which results in increased oxidation of GFUS mRNA (PMID 32699268)
- [Acrolein co-treated with methacrylaldehyde co-treated with alpha-pinene co-treated with Ozone] results in increased expression of GGA3 mRNA (PMID 32699268)
- [Air Pollutants results in increased abundance of [Acrolein co-treated with methacrylaldehyde co-treated with alpha-pinene co-treated with Ozone]] which results in increased expression of GGA3 mRNA (PMID 32699268)
- [Acrolein co-treated with methacrylaldehyde co-treated with alpha-pinene co-treated with Ozone] results in increased expression of GGT5 mRNA (PMID 32699268)
- [Acrolein co-treated with methacrylaldehyde co-treated with Ozone] results in increased expression of GGT5 mRNA (PMID 32845096)
- [Air Pollutants results in increased abundance of [Acrolein co-treated with methacrylaldehyde co-treated with alpha-pinene co-treated with Ozone]] which results in increased expression of GGT5 mRNA (PMID 32699268)
- [Acrolein co-treated with methacrylaldehyde co-treated with alpha-pinene co-treated with Ozone] results in decreased expression of and results in increased oxidation of GIGYF2 mRNA (PMID 32699268)
- [Air Pollutants results in increased abundance of [Acrolein co-treated with methacrylaldehyde co-treated with alpha-pinene co-treated with Ozone]] which results in decreased expression of and results in increased oxidation of GIGYF2 mRNA (PMID 32699268)
- [Acrolein co-treated with methacrylaldehyde co-treated with alpha-pinene co-treated with Ozone] results in increased oxidation of GLDC mRNA (PMID 32699268)
- [Air Pollutants results in increased abundance of [Acrolein co-treated with methacrylaldehyde co-treated with alpha-pinene co-treated with Ozone]] which results in increased oxidation of GLDC mRNA (PMID 32699268)
- [Acrolein co-treated with methacrylaldehyde co-treated with alpha-pinene co-treated with Ozone] results in increased oxidation of GLE1 mRNA (PMID 32699268)
- [Air Pollutants results in increased abundance of [Acrolein co-treated with methacrylaldehyde co-treated with alpha-pinene co-treated with Ozone]] which results in increased oxidation of GLE1 mRNA (PMID 32699268)
- [Acrolein co-treated with methacrylaldehyde co-treated with alpha-pinene co-treated with Ozone] results in decreased expression of GLG1 mRNA (PMID 32699268)
- [Air Pollutants results in increased abundance of [Acrolein co-treated with methacrylaldehyde co-treated with alpha-pinene co-treated with Ozone]] which results in decreased expression of GLG1 mRNA (PMID 32699268)
- [Acrolein co-treated with methacrylaldehyde co-treated with alpha-pinene co-treated with Ozone] results in increased oxidation of GLS mRNA (PMID 32699268)
- [Air Pollutants results in increased abundance of [Acrolein co-treated with methacrylaldehyde co-treated with alpha-pinene co-treated with Ozone]] which results in increased oxidation of GLS mRNA (PMID 32699268)
- [Acrolein co-treated with methacrylaldehyde co-treated with Ozone] results in decreased expression of GLS2 mRNA (PMID 32845096)
- [Acrolein co-treated with methacrylaldehyde co-treated with alpha-pinene co-treated with Ozone] results in increased oxidation of GLUL mRNA (PMID 32699268)
- [Air Pollutants results in increased abundance of [Acrolein co-treated with methacrylaldehyde co-treated with alpha-pinene co-treated with Ozone]] which results in increased oxidation of GLUL mRNA (PMID 32699268)
- [Acrolein co-treated with methacrylaldehyde co-treated with alpha-pinene co-treated with Ozone] results in increased oxidation of GMPR2 mRNA (PMID 32699268)
- [Acrolein co-treated with methacrylaldehyde co-treated with Ozone] results in increased oxidation of GMPR2 mRNA (PMID 32845096)
- [Air Pollutants results in increased abundance of [Acrolein co-treated with methacrylaldehyde co-treated with alpha-pinene co-treated with Ozone]] which results in increased oxidation of GMPR2 mRNA (PMID 32699268)
- [Acrolein co-treated with methacrylaldehyde co-treated with alpha-pinene co-treated with Ozone] results in increased oxidation of GNA12 mRNA (PMID 32699268)
- [Air Pollutants results in increased abundance of [Acrolein co-treated with methacrylaldehyde co-treated with alpha-pinene co-treated with Ozone]] which results in increased oxidation of GNA12 mRNA (PMID 32699268)
- [Acrolein co-treated with methacrylaldehyde co-treated with Ozone] results in increased oxidation of GNAI2 mRNA (PMID 32845096)
- [Acrolein co-treated with methacrylaldehyde co-treated with alpha-pinene co-treated with Ozone] results in decreased expression of GNAS mRNA (PMID 32699268)
- [Air Pollutants results in increased abundance of [Acrolein co-treated with methacrylaldehyde co-treated with alpha-pinene co-treated with Ozone]] which results in decreased expression of GNAS mRNA (PMID 32699268)
- [Acrolein co-treated with methacrylaldehyde co-treated with alpha-pinene co-treated with Ozone] results in increased oxidation of GNB1 mRNA (PMID 32699268)
- [Acrolein co-treated with methacrylaldehyde co-treated with Ozone] results in increased oxidation of GNB1 mRNA (PMID 32845096)
- [Air Pollutants results in increased abundance of [Acrolein co-treated with methacrylaldehyde co-treated with alpha-pinene co-treated with Ozone]] which results in increased oxidation of GNB1 mRNA (PMID 32699268)
- [Acrolein co-treated with methacrylaldehyde co-treated with alpha-pinene co-treated with Ozone] results in increased oxidation of GNB2 mRNA (PMID 32699268)
- [Air Pollutants results in increased abundance of [Acrolein co-treated with methacrylaldehyde co-treated with alpha-pinene co-treated with Ozone]] which results in increased oxidation of GNB2 mRNA (PMID 32699268)
- [Acrolein co-treated with methacrylaldehyde co-treated with alpha-pinene co-treated with Ozone] results in decreased expression of GNL2 mRNA (PMID 32699268)
- [Air Pollutants results in increased abundance of [Acrolein co-treated with methacrylaldehyde co-treated with alpha-pinene co-treated with Ozone]] which results in decreased expression of GNL2 mRNA (PMID 32699268)
- [Acrolein co-treated with methacrylaldehyde co-treated with alpha-pinene co-treated with Ozone] results in increased expression of GNL3 mRNA (PMID 32699268)
- [Acrolein co-treated with methacrylaldehyde co-treated with Ozone] results in increased expression of GNL3 mRNA (PMID 32845096)
- [Air Pollutants results in increased abundance of [Acrolein co-treated with methacrylaldehyde co-treated with alpha-pinene co-treated with Ozone]] which results in increased expression of GNL3 mRNA (PMID 32699268)
- [Acrolein co-treated with methacrylaldehyde co-treated with alpha-pinene co-treated with Ozone] results in increased oxidation of GNPAT mRNA (PMID 32699268)
- [Air Pollutants results in increased abundance of [Acrolein co-treated with methacrylaldehyde co-treated with alpha-pinene co-treated with Ozone]] which results in increased oxidation of GNPAT mRNA (PMID 32699268)
- [Acrolein co-treated with methacrylaldehyde co-treated with alpha-pinene co-treated with Ozone] results in increased oxidation of GOLGA4 mRNA (PMID 32699268)
- [Air Pollutants results in increased abundance of [Acrolein co-treated with methacrylaldehyde co-treated with alpha-pinene co-treated with Ozone]] which results in increased oxidation of GOLGA4 mRNA (PMID 32699268)
- [Acrolein co-treated with methacrylaldehyde co-treated with alpha-pinene co-treated with Ozone] results in increased oxidation of GOLGA8A mRNA (PMID 32699268)
- [Air Pollutants results in increased abundance of [Acrolein co-treated with methacrylaldehyde co-treated with alpha-pinene co-treated with Ozone]] which results in increased oxidation of GOLGA8A mRNA (PMID 32699268)
- [Acrolein co-treated with methacrylaldehyde co-treated with alpha-pinene co-treated with Ozone] results in increased expression of GOLGA8B mRNA (PMID 32699268)
- [Acrolein co-treated with methacrylaldehyde co-treated with Ozone] results in increased expression of GOLGA8B mRNA (PMID 32845096)
- [Air Pollutants results in increased abundance of [Acrolein co-treated with methacrylaldehyde co-treated with alpha-pinene co-treated with Ozone]] which results in increased expression of GOLGA8B mRNA (PMID 32699268)
- [Acrolein co-treated with methacrylaldehyde co-treated with alpha-pinene co-treated with Ozone] results in increased oxidation of GOLPH3 mRNA (PMID 32699268)
- [Air Pollutants results in increased abundance of [Acrolein co-treated with methacrylaldehyde co-treated with alpha-pinene co-treated with Ozone]] which results in increased oxidation of GOLPH3 mRNA (PMID 32699268)
- [Acrolein co-treated with methacrylaldehyde co-treated with alpha-pinene co-treated with Ozone] results in increased oxidation of GOLT1B mRNA (PMID 32699268)
- [Air Pollutants results in increased abundance of [Acrolein co-treated with methacrylaldehyde co-treated with alpha-pinene co-treated with Ozone]] which results in increased oxidation of GOLT1B mRNA (PMID 32699268)
- [Acrolein co-treated with methacrylaldehyde co-treated with alpha-pinene co-treated with Ozone] results in increased oxidation of GON4L mRNA (PMID 32699268)
- [Acrolein co-treated with methacrylaldehyde co-treated with Ozone] results in increased oxidation of GON4L mRNA (PMID 32845096)
